iCN718: TCA cycle
Organism: Acinetobacter baumannii AYE
11 reactions and 17 genes.

1. Citrate synthase (CS), EC 2.3.3.16, 2.3.3.1, 2.3.3.3
   Acetyl-CoA + H2O + Oxaloacetate -> Citrate + CoA + H+  (cytosol)
   Genes: ABAYE_RS04410

2. Aconitate hydratase (ACONT), EC 4.2.1.3
   Citrate <-> Isocitrate  (cytosol)
   Genes: ABAYE_RS07555 or ABAYE_RS16085 or ABAYE_RS18810

3. Isocitrate dehydrogenase (NADP) (ICDHyr), EC 1.1.1.42
   Isocitrate + NADP+ -> 2-Oxoglutarate + CO2 + NADPH  (cytosol)
   Genes: ABAYE_RS05415 or ABAYE_RS05425

4. Oxoglutarate dehydrogenase (lipoamide) (AKGDa), EC 1.2.4.2
   2-Oxoglutarate + H+ + Lipoamide C8H15NOS2 -> CO2 + S Succinyldihydrolipoamide C12H20NO4S2  (cytosol)
   Genes: ABAYE_RS04435

5. Oxoglutarate dehydrogenase (dihydrolipoamide S-succinyltransferase) (AKGDb), EC 2.3.1.61
   CoA + S Succinyldihydrolipoamide C12H20NO4S2 -> Dihydrolipoamide C8H17NOS2 + Succinyl-CoA  (cytosol)
   Genes: ABAYE_RS04440

6. Succinyl-CoA synthetase (ADP-forming) (SUCOAS), EC 6.2.1.5
   ATP C10H12N5O13P3 + CoA + Succinate <-> ADP C10H12N5O10P2 + Phosphate + Succinyl-CoA  (cytosol)
   Genes: ABAYE_RS04450 and ABAYE_RS04455

7. Malate dehydrogenase (MDH), EC 1.1.1.37, 1.1.1.299
   L-Malate + NAD+ <-> H+ + NADH + Oxaloacetate  (cytosol)
   Genes: ABAYE_RS02855

8. Fumarase (FUM), EC 4.2.1.2
   Fumarate + H2O <-> L-Malate  (cytosol)
   Genes: ABAYE_RS08160 or ABAYE_RS16340

9. Fumarate reductase (FRD2)
   Fumarate + Menaquinol 8 -> Menaquinone 8 + Succinate  (cytosol)
   Genes: ABAYE_RS04415 and ABAYE_RS04420 and ABAYE_RS04425 and sdhB [ABAYE_RS04430]

10. Succinate dehydrogenase (SUCD1), EC 1.3.5.1
   FAD + Succinate -> FADH2 + Fumarate  (cytosol)
   Genes: ABAYE_RS04415 and ABAYE_RS04420 and ABAYE_RS04425 and sdhB [ABAYE_RS04430]

11. Fumarate reductase (FRD3), EC 1.3.99.1
   2-Demethylmenaquinol 8 + Fumarate -> 2-Demethylmenaquinone 8 + Succinate  (cytosol)
   Genes: ABAYE_RS04415 and ABAYE_RS04420 and ABAYE_RS04425 and sdhB [ABAYE_RS04430]